Deoxycholic Acid (part 7 of 11)
Homo sapiens, Comparative Toxicogenomics Database, MeSH D003840

- [nefazodone co-treated with Glycochenodeoxycholic Acid co-treated with Deoxycholic Acid co-treated with Chenodeoxycholic Acid co-treated with Glycodeoxycholic Acid co-treated with Glycocholic Acid] results in increased expression of JUND mRNA (PMID 32152650)
- [Acetaminophen co-treated with Glycochenodeoxycholic Acid co-treated with Deoxycholic Acid co-treated with Chenodeoxycholic Acid co-treated with Glycodeoxycholic Acid co-treated with Glycocholic Acid] results in decreased expression of KCNJ16 mRNA (PMID 34589561)
- [6-hydroxy-5-((p- sulfophenyl)azo)-2-naphthalenesulfonic acid disodium salt co-treated with Glycochenodeoxycholic Acid co-treated with Deoxycholic Acid co-treated with Chenodeoxycholic Acid co-treated with Glycodeoxycholic Acid co-treated with Glycocholic Acid] results in decreased expression of KIF14 mRNA (PMID 34589561)
- [6-hydroxy-5-((p- sulfophenyl)azo)-2-naphthalenesulfonic acid disodium salt co-treated with Glycochenodeoxycholic Acid co-treated with Deoxycholic Acid co-treated with Chenodeoxycholic Acid co-treated with Glycodeoxycholic Acid co-treated with Glycocholic Acid] results in decreased expression of KIF20A mRNA (PMID 34589561)
- [Acetaminophen co-treated with Glycochenodeoxycholic Acid co-treated with Deoxycholic Acid co-treated with Chenodeoxycholic Acid co-treated with Glycodeoxycholic Acid co-treated with Glycocholic Acid] results in increased expression of KITLG mRNA (PMID 34589561)
- [Glycochenodeoxycholic Acid co-treated with Deoxycholic Acid co-treated with Chenodeoxycholic Acid co-treated with Glycodeoxycholic Acid co-treated with Glycocholic Acid] results in decreased expression of KMO mRNA (PMID 34589561)
- [6-hydroxy-5-((p- sulfophenyl)azo)-2-naphthalenesulfonic acid disodium salt co-treated with Glycochenodeoxycholic Acid co-treated with Deoxycholic Acid co-treated with Chenodeoxycholic Acid co-treated with Glycodeoxycholic Acid co-treated with Glycocholic Acid] results in increased expression of KRT222 mRNA (PMID 34589561)
- [Glycochenodeoxycholic Acid co-treated with Deoxycholic Acid co-treated with Chenodeoxycholic Acid co-treated with Glycodeoxycholic Acid co-treated with Glycocholic Acid] results in increased expression of KRT222 mRNA (PMID 34589561)
- [Glycochenodeoxycholic Acid co-treated with Deoxycholic Acid co-treated with Chenodeoxycholic Acid co-treated with Glycodeoxycholic Acid co-treated with Glycocholic Acid co-treated with Acetaminophen] results in decreased expression of KYNU mRNA (PMID 33819548)
- [Glycochenodeoxycholic Acid co-treated with Deoxycholic Acid co-treated with Chenodeoxycholic Acid co-treated with Glycodeoxycholic Acid co-treated with Glycocholic Acid co-treated with Atazanavir Sulfate] results in increased expression of KYNU mRNA (PMID 33819548)
- [Glycochenodeoxycholic Acid co-treated with Deoxycholic Acid co-treated with Chenodeoxycholic Acid co-treated with Glycodeoxycholic Acid co-treated with Glycocholic Acid co-treated with Cyclosporine] results in increased expression of KYNU mRNA (PMID 33819548)
- [Glycochenodeoxycholic Acid co-treated with Deoxycholic Acid co-treated with Chenodeoxycholic Acid co-treated with Glycodeoxycholic Acid co-treated with Glycocholic Acid co-treated with nefazodone] results in increased expression of KYNU mRNA (PMID 33819548)
- [6-hydroxy-5-((p- sulfophenyl)azo)-2-naphthalenesulfonic acid disodium salt co-treated with Glycochenodeoxycholic Acid co-treated with Deoxycholic Acid co-treated with Chenodeoxycholic Acid co-treated with Glycodeoxycholic Acid co-treated with Glycocholic Acid] results in increased expression of LAMA1 mRNA (PMID 34589561)
- [Triclosan co-treated with Glycochenodeoxycholic Acid co-treated with Deoxycholic Acid co-treated with Chenodeoxycholic Acid co-treated with Glycodeoxycholic Acid co-treated with Glycocholic Acid] results in increased expression of LAMP3 mRNA (PMID 34589561)
- [6-hydroxy-5-((p- sulfophenyl)azo)-2-naphthalenesulfonic acid disodium salt co-treated with Glycochenodeoxycholic Acid co-treated with Deoxycholic Acid co-treated with Chenodeoxycholic Acid co-treated with Glycodeoxycholic Acid co-treated with Glycocholic Acid] results in decreased expression of LBP mRNA (PMID 34589561)
- [Glycochenodeoxycholic Acid co-treated with Deoxycholic Acid co-treated with Chenodeoxycholic Acid co-treated with Glycodeoxycholic Acid co-treated with Glycocholic Acid co-treated with 6-hydroxy-5-((p- sulfophenyl)azo)-2-naphthalenesulfonic acid disodium salt] results in decreased expression of LBP mRNA (PMID 33819548)
- [Glycochenodeoxycholic Acid co-treated with Deoxycholic Acid co-treated with Chenodeoxycholic Acid co-treated with Glycodeoxycholic Acid co-treated with Glycocholic Acid co-treated with Acetaminophen] results in decreased expression of LBP mRNA (PMID 33819548)
- [Glycochenodeoxycholic Acid co-treated with Deoxycholic Acid co-treated with Chenodeoxycholic Acid co-treated with Glycodeoxycholic Acid co-treated with Glycocholic Acid co-treated with Atazanavir Sulfate] results in decreased expression of LBP mRNA (PMID 33819548)
- [Glycochenodeoxycholic Acid co-treated with Deoxycholic Acid co-treated with Chenodeoxycholic Acid co-treated with Glycodeoxycholic Acid co-treated with Glycocholic Acid co-treated with Cyclosporine] results in decreased expression of LBP mRNA (PMID 33819548)
- [Glycochenodeoxycholic Acid co-treated with Deoxycholic Acid co-treated with Chenodeoxycholic Acid co-treated with Glycodeoxycholic Acid co-treated with Glycocholic Acid co-treated with nefazodone] results in decreased expression of LBP mRNA (PMID 33819548)
- [Glycochenodeoxycholic Acid co-treated with Deoxycholic Acid co-treated with Chenodeoxycholic Acid co-treated with Glycodeoxycholic Acid co-treated with Glycocholic Acid] results in decreased expression of LBP mRNA (PMID 33819548)
- [Acetaminophen co-treated with Glycochenodeoxycholic Acid co-treated with Deoxycholic Acid co-treated with Chenodeoxycholic Acid co-treated with Glycodeoxycholic Acid co-treated with Glycocholic Acid] results in increased expression of LCN2 mRNA (PMID 34589561)
- [Tartrazine co-treated with Glycochenodeoxycholic Acid co-treated with Deoxycholic Acid co-treated with Chenodeoxycholic Acid co-treated with Glycodeoxycholic Acid co-treated with Glycocholic Acid] results in increased expression of LCN2 mRNA (PMID 34589561)
- [Glycochenodeoxycholic Acid co-treated with Deoxycholic Acid co-treated with Chenodeoxycholic Acid co-treated with Glycodeoxycholic Acid co-treated with Glycocholic Acid co-treated with Acetaminophen] results in decreased expression of LDLR mRNA (PMID 33819548)
- [Glycochenodeoxycholic Acid co-treated with Deoxycholic Acid co-treated with Chenodeoxycholic Acid co-treated with Glycodeoxycholic Acid co-treated with Glycocholic Acid co-treated with Atazanavir Sulfate] results in increased expression of LDLR mRNA (PMID 33819548)
- [Glycochenodeoxycholic Acid co-treated with Deoxycholic Acid co-treated with Chenodeoxycholic Acid co-treated with Glycodeoxycholic Acid co-treated with Glycocholic Acid co-treated with Cyclosporine] results in increased expression of LDLR mRNA (PMID 33819548)
- [Glycochenodeoxycholic Acid co-treated with Deoxycholic Acid co-treated with Chenodeoxycholic Acid co-treated with Glycodeoxycholic Acid co-treated with Glycocholic Acid co-treated with nefazodone] results in increased expression of LDLR mRNA (PMID 33819548)
- [Tartrazine co-treated with Glycochenodeoxycholic Acid co-treated with Deoxycholic Acid co-treated with Chenodeoxycholic Acid co-treated with Glycodeoxycholic Acid co-treated with Glycocholic Acid] results in decreased expression of LEAP2 mRNA (PMID 34589561)
- [Glycochenodeoxycholic Acid co-treated with Deoxycholic Acid co-treated with Chenodeoxycholic Acid co-treated with Glycodeoxycholic Acid co-treated with Glycocholic Acid co-treated with Acetaminophen] results in decreased expression of LIPC mRNA (PMID 33819548)
- [Glycochenodeoxycholic Acid co-treated with Deoxycholic Acid co-treated with Chenodeoxycholic Acid co-treated with Glycodeoxycholic Acid co-treated with Glycocholic Acid co-treated with Atazanavir Sulfate] results in decreased expression of LIPC mRNA (PMID 33819548)
- [Glycochenodeoxycholic Acid co-treated with Deoxycholic Acid co-treated with Chenodeoxycholic Acid co-treated with Glycodeoxycholic Acid co-treated with Glycocholic Acid co-treated with Cyclosporine] results in decreased expression of LIPC mRNA (PMID 33819548)
- [Glycochenodeoxycholic Acid co-treated with Deoxycholic Acid co-treated with Chenodeoxycholic Acid co-treated with Glycodeoxycholic Acid co-treated with Glycocholic Acid co-treated with nefazodone] results in decreased expression of LIPC mRNA (PMID 33819548)
- [Glycochenodeoxycholic Acid co-treated with Deoxycholic Acid co-treated with Chenodeoxycholic Acid co-treated with Glycodeoxycholic Acid co-treated with Glycocholic Acid co-treated with Tartrazine] results in decreased expression of LIPC mRNA (PMID 33819548)
- [Glycochenodeoxycholic Acid co-treated with Deoxycholic Acid co-treated with Chenodeoxycholic Acid co-treated with Glycodeoxycholic Acid co-treated with Glycocholic Acid] results in decreased expression of LIPC mRNA (PMID 33819548)
- Aspirin inhibits the reaction [Deoxycholic Acid results in increased cleavage of LMNA protein] (PMID 17644113)
- [Acetaminophen co-treated with Glycochenodeoxycholic Acid co-treated with Deoxycholic Acid co-treated with Chenodeoxycholic Acid co-treated with Glycodeoxycholic Acid co-treated with Glycocholic Acid] results in increased expression of LMO4 mRNA (PMID 34589561)
- [Glycochenodeoxycholic Acid co-treated with Deoxycholic Acid co-treated with Chenodeoxycholic Acid co-treated with Glycodeoxycholic Acid co-treated with Glycocholic Acid co-treated with Acetaminophen] results in decreased expression of LY96 mRNA (PMID 33819548)
- [Glycochenodeoxycholic Acid co-treated with Deoxycholic Acid co-treated with Chenodeoxycholic Acid co-treated with Glycodeoxycholic Acid co-treated with Glycocholic Acid co-treated with Atazanavir Sulfate] results in increased expression of LY96 mRNA (PMID 33819548)
- [Glycochenodeoxycholic Acid co-treated with Deoxycholic Acid co-treated with Chenodeoxycholic Acid co-treated with Glycodeoxycholic Acid co-treated with Glycocholic Acid co-treated with Cyclosporine] results in increased expression of LY96 mRNA (PMID 33819548)
- [Glycochenodeoxycholic Acid co-treated with Deoxycholic Acid co-treated with Chenodeoxycholic Acid co-treated with Glycodeoxycholic Acid co-treated with Glycocholic Acid co-treated with nefazodone] results in increased expression of LY96 mRNA (PMID 33819548)
- [Glycochenodeoxycholic Acid co-treated with Deoxycholic Acid co-treated with Chenodeoxycholic Acid co-treated with Glycodeoxycholic Acid co-treated with Glycocholic Acid co-treated with Tartrazine] results in increased expression of LY96 mRNA (PMID 33819548)
- [Cyclosporine co-treated with Glycochenodeoxycholic Acid co-treated with Deoxycholic Acid co-treated with Chenodeoxycholic Acid co-treated with Glycodeoxycholic Acid co-treated with Glycocholic Acid] results in decreased expression of MAF mRNA (PMID 32152650)
- [Glycochenodeoxycholic Acid co-treated with Deoxycholic Acid co-treated with Chenodeoxycholic Acid co-treated with Glycodeoxycholic Acid co-treated with Glycocholic Acid co-treated with 6-hydroxy-5-((p- sulfophenyl)azo)-2-naphthalenesulfonic acid disodium salt] results in decreased expression of MAF mRNA (PMID 33819548)
- [Glycochenodeoxycholic Acid co-treated with Deoxycholic Acid co-treated with Chenodeoxycholic Acid co-treated with Glycodeoxycholic Acid co-treated with Glycocholic Acid co-treated with Acetaminophen] results in increased expression of MAF mRNA (PMID 33819548)
- [Glycochenodeoxycholic Acid co-treated with Deoxycholic Acid co-treated with Chenodeoxycholic Acid co-treated with Glycodeoxycholic Acid co-treated with Glycocholic Acid co-treated with Tartrazine] results in decreased expression of MAF mRNA (PMID 33819548)
- [Glycochenodeoxycholic Acid co-treated with Deoxycholic Acid co-treated with Chenodeoxycholic Acid co-treated with Glycodeoxycholic Acid co-treated with Glycocholic Acid co-treated with Triclosan] results in decreased expression of MAF mRNA (PMID 33819548)
- [nefazodone co-treated with Glycochenodeoxycholic Acid co-treated with Deoxycholic Acid co-treated with Chenodeoxycholic Acid co-treated with Glycodeoxycholic Acid co-treated with Glycocholic Acid] results in decreased expression of MAF mRNA (PMID 32152650)
- [Atazanavir Sulfate co-treated with Glycochenodeoxycholic Acid co-treated with Deoxycholic Acid co-treated with Chenodeoxycholic Acid co-treated with Glycodeoxycholic Acid co-treated with Glycocholic Acid] results in increased expression of MAFF mRNA (PMID 32152650)
- [Cyclosporine co-treated with Glycochenodeoxycholic Acid co-treated with Deoxycholic Acid co-treated with Chenodeoxycholic Acid co-treated with Glycodeoxycholic Acid co-treated with Glycocholic Acid] results in increased expression of MAFF mRNA (PMID 32152650)
- [Glycochenodeoxycholic Acid co-treated with Deoxycholic Acid co-treated with Chenodeoxycholic Acid co-treated with Glycodeoxycholic Acid co-treated with Glycocholic Acid co-treated with 6-hydroxy-5-((p- sulfophenyl)azo)-2-naphthalenesulfonic acid disodium salt] results in decreased expression of MAFF mRNA (PMID 33819548)
- [Glycochenodeoxycholic Acid co-treated with Deoxycholic Acid co-treated with Chenodeoxycholic Acid co-treated with Glycodeoxycholic Acid co-treated with Glycocholic Acid co-treated with Acetaminophen] results in increased expression of MAFF mRNA (PMID 33819548)
- [Glycochenodeoxycholic Acid co-treated with Deoxycholic Acid co-treated with Chenodeoxycholic Acid co-treated with Glycodeoxycholic Acid co-treated with Glycocholic Acid co-treated with Tartrazine] results in increased expression of MAFF mRNA (PMID 33819548)
- [Glycochenodeoxycholic Acid co-treated with Deoxycholic Acid co-treated with Chenodeoxycholic Acid co-treated with Glycodeoxycholic Acid co-treated with Glycocholic Acid] results in decreased expression of MAFF mRNA (PMID 33819548)
- [nefazodone co-treated with Glycochenodeoxycholic Acid co-treated with Deoxycholic Acid co-treated with Chenodeoxycholic Acid co-treated with Glycodeoxycholic Acid co-treated with Glycocholic Acid] results in increased expression of MAFF mRNA (PMID 32152650)
- [Cyclosporine co-treated with Glycochenodeoxycholic Acid co-treated with Deoxycholic Acid co-treated with Chenodeoxycholic Acid co-treated with Glycodeoxycholic Acid co-treated with Glycocholic Acid] results in increased expression of MAFG mRNA (PMID 32152650)
- [nefazodone co-treated with Glycochenodeoxycholic Acid co-treated with Deoxycholic Acid co-treated with Chenodeoxycholic Acid co-treated with Glycodeoxycholic Acid co-treated with Glycocholic Acid] results in increased expression of MAFG mRNA (PMID 32152650)
- [Cyclosporine co-treated with Glycochenodeoxycholic Acid co-treated with Deoxycholic Acid co-treated with Chenodeoxycholic Acid co-treated with Glycodeoxycholic Acid co-treated with Glycocholic Acid] results in increased expression of MAFK mRNA (PMID 32152650)
- [nefazodone co-treated with Glycochenodeoxycholic Acid co-treated with Deoxycholic Acid co-treated with Chenodeoxycholic Acid co-treated with Glycodeoxycholic Acid co-treated with Glycocholic Acid] results in increased expression of MAFK mRNA (PMID 32152650)
- [Atazanavir Sulfate co-treated with Glycochenodeoxycholic Acid co-treated with Deoxycholic Acid co-treated with Chenodeoxycholic Acid co-treated with Glycodeoxycholic Acid co-treated with Glycocholic Acid] results in increased expression of MAP1LC3B mRNA (PMID 32152650)
- [Cyclosporine co-treated with Glycochenodeoxycholic Acid co-treated with Deoxycholic Acid co-treated with Chenodeoxycholic Acid co-treated with Glycodeoxycholic Acid co-treated with Glycocholic Acid] results in increased expression of MAP1LC3B mRNA (PMID 32152650)
- [nefazodone co-treated with Glycochenodeoxycholic Acid co-treated with Deoxycholic Acid co-treated with Chenodeoxycholic Acid co-treated with Glycodeoxycholic Acid co-treated with Glycocholic Acid] results in increased expression of MAP1LC3B mRNA (PMID 32152650)
- [Cyclosporine co-treated with Glycochenodeoxycholic Acid co-treated with Deoxycholic Acid co-treated with Chenodeoxycholic Acid co-treated with Glycodeoxycholic Acid co-treated with Glycocholic Acid] results in increased expression of MAP2K1 mRNA (PMID 32152650)
- [Cyclosporine co-treated with Glycochenodeoxycholic Acid co-treated with Deoxycholic Acid co-treated with Chenodeoxycholic Acid co-treated with Glycodeoxycholic Acid co-treated with Glycocholic Acid] results in increased expression of MAP2K2 mRNA (PMID 32152650)
- [Glycochenodeoxycholic Acid co-treated with Deoxycholic Acid co-treated with Chenodeoxycholic Acid co-treated with Glycodeoxycholic Acid co-treated with Glycocholic Acid co-treated with Acetaminophen] results in increased expression of MAP2K2 mRNA (PMID 33819548)
- [Glycochenodeoxycholic Acid co-treated with Deoxycholic Acid co-treated with Chenodeoxycholic Acid co-treated with Glycodeoxycholic Acid co-treated with Glycocholic Acid co-treated with Tartrazine] results in increased expression of MAP2K2 mRNA (PMID 33819548)
- [Atazanavir Sulfate co-treated with Glycochenodeoxycholic Acid co-treated with Deoxycholic Acid co-treated with Chenodeoxycholic Acid co-treated with Glycodeoxycholic Acid co-treated with Glycocholic Acid] results in decreased expression of MAP2K6 mRNA (PMID 32152650)
- [Cyclosporine co-treated with Glycochenodeoxycholic Acid co-treated with Deoxycholic Acid co-treated with Chenodeoxycholic Acid co-treated with Glycodeoxycholic Acid co-treated with Glycocholic Acid] results in decreased expression of MAP2K6 mRNA (PMID 32152650)
- [Glycochenodeoxycholic Acid co-treated with Deoxycholic Acid co-treated with Chenodeoxycholic Acid co-treated with Glycodeoxycholic Acid co-treated with Glycocholic Acid co-treated with 6-hydroxy-5-((p- sulfophenyl)azo)-2-naphthalenesulfonic acid disodium salt] results in increased expression of MAP2K6 mRNA (PMID 33819548)
- [Glycochenodeoxycholic Acid co-treated with Deoxycholic Acid co-treated with Chenodeoxycholic Acid co-treated with Glycodeoxycholic Acid co-treated with Glycocholic Acid co-treated with Acetaminophen] results in decreased expression of MAP2K6 mRNA (PMID 33819548)
- [Glycochenodeoxycholic Acid co-treated with Deoxycholic Acid co-treated with Chenodeoxycholic Acid co-treated with Glycodeoxycholic Acid co-treated with Glycocholic Acid co-treated with Tartrazine] results in decreased expression of MAP2K6 mRNA (PMID 33819548)
- [Glycochenodeoxycholic Acid co-treated with Deoxycholic Acid co-treated with Chenodeoxycholic Acid co-treated with Glycodeoxycholic Acid co-treated with Glycocholic Acid co-treated with Triclosan] results in decreased expression of MAP2K6 mRNA (PMID 33819548)
- [nefazodone co-treated with Glycochenodeoxycholic Acid co-treated with Deoxycholic Acid co-treated with Chenodeoxycholic Acid co-treated with Glycodeoxycholic Acid co-treated with Glycocholic Acid] results in decreased expression of MAP2K6 mRNA (PMID 32152650)
- [Glycochenodeoxycholic Acid co-treated with Deoxycholic Acid co-treated with Chenodeoxycholic Acid co-treated with Glycodeoxycholic Acid co-treated with Glycocholic Acid co-treated with Acetaminophen] results in decreased expression of MAP3K5 mRNA (PMID 33819548)
- [Glycochenodeoxycholic Acid co-treated with Deoxycholic Acid co-treated with Chenodeoxycholic Acid co-treated with Glycodeoxycholic Acid co-treated with Glycocholic Acid co-treated with Tartrazine] results in increased expression of MAP3K5 mRNA (PMID 33819548)
- Deoxycholic Acid results in increased phosphorylation of and results in increased activity of MAPK1 protein (PMID 14747693)
- Ursodeoxycholic Acid inhibits the reaction [Deoxycholic Acid results in increased phosphorylation of and results in increased activity of MAPK1 protein] (PMID 14747693)
- Deoxycholic Acid results in increased phosphorylation of and results in increased activity of MAPK3 protein (PMID 14747693)
- Ursodeoxycholic Acid inhibits the reaction [Deoxycholic Acid results in increased phosphorylation of and results in increased activity of MAPK3 protein] (PMID 14747693)
- [Cyclosporine co-treated with Glycochenodeoxycholic Acid co-treated with Deoxycholic Acid co-treated with Chenodeoxycholic Acid co-treated with Glycodeoxycholic Acid co-treated with Glycocholic Acid] results in increased expression of MAPK9 mRNA (PMID 32152650)
- [Atazanavir Sulfate co-treated with Glycochenodeoxycholic Acid co-treated with Deoxycholic Acid co-treated with Chenodeoxycholic Acid co-treated with Glycodeoxycholic Acid co-treated with Glycocholic Acid] results in increased expression of MAPKAPK3 mRNA (PMID 32152650)
- [Cyclosporine co-treated with Glycochenodeoxycholic Acid co-treated with Deoxycholic Acid co-treated with Chenodeoxycholic Acid co-treated with Glycodeoxycholic Acid co-treated with Glycocholic Acid] results in increased expression of MAPKAPK3 mRNA (PMID 32152650)
- [Glycochenodeoxycholic Acid co-treated with Deoxycholic Acid co-treated with Chenodeoxycholic Acid co-treated with Glycodeoxycholic Acid co-treated with Glycocholic Acid co-treated with Acetaminophen] results in increased expression of MAPKAPK3 mRNA (PMID 33819548)
- [Glycochenodeoxycholic Acid co-treated with Deoxycholic Acid co-treated with Chenodeoxycholic Acid co-treated with Glycodeoxycholic Acid co-treated with Glycocholic Acid co-treated with Tartrazine] results in increased expression of MAPKAPK3 mRNA (PMID 33819548)
- [nefazodone co-treated with Glycochenodeoxycholic Acid co-treated with Deoxycholic Acid co-treated with Chenodeoxycholic Acid co-treated with Glycodeoxycholic Acid co-treated with Glycocholic Acid] results in increased expression of MAPKAPK3 mRNA (PMID 32152650)
- [6-hydroxy-5-((p- sulfophenyl)azo)-2-naphthalenesulfonic acid disodium salt co-treated with Glycochenodeoxycholic Acid co-treated with Deoxycholic Acid co-treated with Chenodeoxycholic Acid co-treated with Glycodeoxycholic Acid co-treated with Glycocholic Acid] results in decreased expression of MCTP1 mRNA (PMID 34589561)
- [Tartrazine co-treated with Glycochenodeoxycholic Acid co-treated with Deoxycholic Acid co-treated with Chenodeoxycholic Acid co-treated with Glycodeoxycholic Acid co-treated with Glycocholic Acid] results in increased expression of MEDAG mRNA (PMID 34589561)
- [Glycochenodeoxycholic Acid co-treated with Deoxycholic Acid co-treated with Chenodeoxycholic Acid co-treated with Glycodeoxycholic Acid co-treated with Glycocholic Acid] results in increased expression of MFSD2A mRNA (PMID 34589561)
- [Glycochenodeoxycholic Acid co-treated with Deoxycholic Acid co-treated with Chenodeoxycholic Acid co-treated with Glycodeoxycholic Acid co-treated with Glycocholic Acid co-treated with 6-hydroxy-5-((p- sulfophenyl)azo)-2-naphthalenesulfonic acid disodium salt] results in increased expression of MGST1 mRNA (PMID 33819548)
- [Glycochenodeoxycholic Acid co-treated with Deoxycholic Acid co-treated with Chenodeoxycholic Acid co-treated with Glycodeoxycholic Acid co-treated with Glycocholic Acid co-treated with Acetaminophen] results in decreased expression of MGST1 mRNA (PMID 33819548)
- [Glycochenodeoxycholic Acid co-treated with Deoxycholic Acid co-treated with Chenodeoxycholic Acid co-treated with Glycodeoxycholic Acid co-treated with Glycocholic Acid co-treated with Tartrazine] results in increased expression of MGST1 mRNA (PMID 33819548)
- [Cyclosporine co-treated with Glycochenodeoxycholic Acid co-treated with Deoxycholic Acid co-treated with Chenodeoxycholic Acid co-treated with Glycodeoxycholic Acid co-treated with Glycocholic Acid] results in decreased expression of MGST2 mRNA (PMID 32152650)
- [Glycochenodeoxycholic Acid co-treated with Deoxycholic Acid co-treated with Chenodeoxycholic Acid co-treated with Glycodeoxycholic Acid co-treated with Glycocholic Acid co-treated with Acetaminophen] results in decreased expression of MGST2 mRNA (PMID 33819548)
- [Glycochenodeoxycholic Acid co-treated with Deoxycholic Acid co-treated with Chenodeoxycholic Acid co-treated with Glycodeoxycholic Acid co-treated with Glycocholic Acid co-treated with Cyclosporine] results in decreased expression of MGST2 mRNA (PMID 33819548)
- [Glycochenodeoxycholic Acid co-treated with Deoxycholic Acid co-treated with Chenodeoxycholic Acid co-treated with Glycodeoxycholic Acid co-treated with Glycocholic Acid co-treated with nefazodone] results in decreased expression of MGST2 mRNA (PMID 33819548)
- [nefazodone co-treated with Glycochenodeoxycholic Acid co-treated with Deoxycholic Acid co-treated with Chenodeoxycholic Acid co-treated with Glycodeoxycholic Acid co-treated with Glycocholic Acid] results in decreased expression of MGST2 mRNA (PMID 32152650)
- [Atazanavir Sulfate co-treated with Glycochenodeoxycholic Acid co-treated with Deoxycholic Acid co-treated with Chenodeoxycholic Acid co-treated with Glycodeoxycholic Acid co-treated with Glycocholic Acid] results in increased expression of MLKL mRNA (PMID 32152650)
- [Cyclosporine co-treated with Glycochenodeoxycholic Acid co-treated with Deoxycholic Acid co-treated with Chenodeoxycholic Acid co-treated with Glycodeoxycholic Acid co-treated with Glycocholic Acid] results in increased expression of MLKL mRNA (PMID 32152650)
- [Glycochenodeoxycholic Acid co-treated with Deoxycholic Acid co-treated with Chenodeoxycholic Acid co-treated with Glycodeoxycholic Acid co-treated with Glycocholic Acid co-treated with Acetaminophen] results in decreased expression of MLKL mRNA (PMID 33819548)
- [Glycochenodeoxycholic Acid co-treated with Deoxycholic Acid co-treated with Chenodeoxycholic Acid co-treated with Glycodeoxycholic Acid co-treated with Glycocholic Acid co-treated with Atazanavir Sulfate] results in increased expression of MLKL mRNA (PMID 33819548)
- [Glycochenodeoxycholic Acid co-treated with Deoxycholic Acid co-treated with Chenodeoxycholic Acid co-treated with Glycodeoxycholic Acid co-treated with Glycocholic Acid co-treated with Cyclosporine] results in increased expression of MLKL mRNA (PMID 33819548)
- [Glycochenodeoxycholic Acid co-treated with Deoxycholic Acid co-treated with Chenodeoxycholic Acid co-treated with Glycodeoxycholic Acid co-treated with Glycocholic Acid co-treated with Tartrazine] results in increased expression of MLKL mRNA (PMID 33819548)
- [nefazodone co-treated with Glycochenodeoxycholic Acid co-treated with Deoxycholic Acid co-treated with Chenodeoxycholic Acid co-treated with Glycodeoxycholic Acid co-treated with Glycocholic Acid] results in increased expression of MLKL mRNA (PMID 32152650)
- [Tartrazine co-treated with Glycochenodeoxycholic Acid co-treated with Deoxycholic Acid co-treated with Chenodeoxycholic Acid co-treated with Glycodeoxycholic Acid co-treated with Glycocholic Acid] results in increased expression of MMP1 mRNA (PMID 34589561)
- [Acetaminophen co-treated with Glycochenodeoxycholic Acid co-treated with Deoxycholic Acid co-treated with Chenodeoxycholic Acid co-treated with Glycodeoxycholic Acid co-treated with Glycocholic Acid] results in increased expression of MMP10 mRNA (PMID 34589561)
- [Glycochenodeoxycholic Acid co-treated with Deoxycholic Acid co-treated with Chenodeoxycholic Acid co-treated with Glycodeoxycholic Acid co-treated with Glycocholic Acid] results in increased expression of MMP10 mRNA (PMID 34589561)
- [Tartrazine co-treated with Glycochenodeoxycholic Acid co-treated with Deoxycholic Acid co-treated with Chenodeoxycholic Acid co-treated with Glycodeoxycholic Acid co-treated with Glycocholic Acid] results in increased expression of MMP10 mRNA (PMID 34589561)
- [Triclosan co-treated with Glycochenodeoxycholic Acid co-treated with Deoxycholic Acid co-treated with Chenodeoxycholic Acid co-treated with Glycodeoxycholic Acid co-treated with Glycocholic Acid] results in increased expression of MMP10 mRNA (PMID 34589561)
- [Glycochenodeoxycholic Acid co-treated with Deoxycholic Acid co-treated with Chenodeoxycholic Acid co-treated with Glycodeoxycholic Acid co-treated with Glycocholic Acid co-treated with Acetaminophen] results in decreased expression of MMUT mRNA (PMID 33819548)
- [Glycochenodeoxycholic Acid co-treated with Deoxycholic Acid co-treated with Chenodeoxycholic Acid co-treated with Glycodeoxycholic Acid co-treated with Glycocholic Acid co-treated with Atazanavir Sulfate] results in decreased expression of MMUT mRNA (PMID 33819548)
